A biochemical reaction

Equation
Dihydrokaempferol + 2-Oxoglutarate + Oxygen <=> Kaempferol + Succinate + CO2 + H2O

Compounds
- H2O (C00001, H2O)
- Oxygen (C00007, O2)
- CO2 (C00011, CO2)
- 2-Oxoglutarate (C00026, C5H6O5)
- Succinate (C00042, C4H6O4)
- Dihydrokaempferol (C00974, C15H12O6)
- Kaempferol (C05903, C15H10O6)

Substrate-product pairs
- Dihydrokaempferol / Kaempferol (RC00657)

Pathways
- Flavonoid biosynthesis (map00941)
- Metabolic pathways (map01100)
- Biosynthesis of secondary metabolites (map01110)

This reaction is dihydroflavonol,2-oxoglutarate:oxygen oxidoreductase.
KEGG reaction R03126

Enzymes
- flavonol synthase (EC 1.14.20.6)

Orthologs
- flavonol synthase (FLS, K05278): Arabidopsis FLS1, FLS6, FLS2, FLS3, FLS4, FLS5

Comment
- Dihydrokaempferol dioxygenase
- flavonol synthase

Cross-references
- RHEA: 61135
